# TGF-beta receptor

Organism: Mus musculus
Source: CORUM
Purification: anti tag coimmunoprecipitation
Reference: PMID 14612425

Tgfbr1 and Tgfbr2 exist as homodimers on the cell surface and form a heterotetramer upon TGF-beta binding (PMID:7521335).

Subunits (2):
- Tgfbr2 (transforming growth factor, beta receptor II): TGF-beta receptor type-2
- Tgfbr1 (transforming growth factor, beta receptor I): TGF-beta receptor type-1

Functions: protein binding; transforming growth factor beta receptor signaling pathway; plasma membrane
